MNXR172905: trans-aconitate 2-methyltransferase

Reaction: cis-aconitate + (S)-S-adenosyl-L-methionine = S-adenosyl-L-homocysteine + Unknown
Not balanced or not checked.
Compounds:
- cis-aconitate (MNXM1092518; chebi:16383), C6H3O6, charge -3, SMILES O=C([O-])/C=C(/CC(=O)[O-])C(=O)[O-]
- (S)-S-adenosyl-L-methionine (MNXM1363766; chebi:142094), C15H23N6O5S, charge 1, SMILES C[S@@+](CC[C@H]([NH3+])C(=O)[O-])C[C@H]1O[C@@H](N2C=NC3=C2N=CN=C3N)[C@H](O)[C@@H]1O
- S-adenosyl-L-homocysteine (MNXM1102167; chebi:57856), C14H20N6O5S, charge 0, SMILES NC1=NC=NC2=C1N=CN2[C@@H]1O[C@H](CSCC[C@H]([NH3+])C(=O)[O-])[C@@H](O)[C@H]1O
- Unknown (MNXM1104963; sabiorkM:7)
EC numbers: 2.1.1.144 (trans-aconitate 2-methyltransferase); 2.1.1.145 (trans-aconitate 3-methyltransferase)

The same reaction in each source database:
- SABIO-RK 15132: S-Adenosyl-L-methionine + cis-Aconitate = Unknown + S-Adenosyl-L-homocysteine
